# Trp_leader regulon

Organism: Klebsiella pneumoniae subsp. pneumoniae MGH 78578
Source: RegPrecise 3
Regulator type: RNA regulatory element
Size: 5 genes in 1 operons
Method: comparative genomics reconstruction; positions are relative to the first gene's start codon

Regulated operons:
- trpE-trpGD-trpC-trpB-trpA. Element: GCACAGCTGGTGGCG... at -130 (score 81.2). Genes: trpE (KPN_01257): Anthranilate synthase, aminase component (EC 4.1.3.27); trpGD (KPN_01256): Anthranilate synthase, amidotransferase component (EC 4.1.3.27) / Anthranilate phosphoribosyltransferase (EC 2.4.2.18) # TrpAb/TrpB; trpC (KPN_01255): Indole-3-glycerol phosphate synthase (EC 4.1.1.48) / Phosphoribosylanthranilate isomerase (EC 5.3.1.24); trpB (KPN_01254): Tryptophan synthase beta chain (EC 4.2.1.20); trpA (KPN_01253): Tryptophan synthase alpha chain (EC 4.2.1.20).

Biological process: Tryptophan biosynthesis
Regulator family: RF00513
Regulog: Trp_leader - Enterobacteriales
